Reaction catalysed:
- cytidine(32) in tRNA + S-adenosyl-L-methionine = 2'-O-methylcytidine(32) in tRNA + S-adenosyl-L-homocysteine + H(+)
- uridine(32) in tRNA + S-adenosyl-L-methionine = 2'-O-methyluridine(32) in tRNA + S-adenosyl-L-homocysteine + H(+)
Rhea reactions: cytidine(32) in tRNA + S-adenosyl-L-methionine = 2'-O-methylcytidine(32) in tRNA + S-adenosyl-L-homocysteine + H(+) (RHEA:42932); uridine(32) in tRNA + S-adenosyl-L-methionine = 2'-O-methyluridine(32) in tRNA + S-adenosyl-L-homocysteine + H(+) (RHEA:42936)

Swiss-Prot proteins (28 in 28 organisms):
- Citrobacter koseri (strain ATCC BAA-895 / CDC 4225-83 / SGSC4696): trmJ (A8AD50)
- Cronobacter sakazakii (strain ATCC BAA-894) (Enterobacter sakazakii): trmJ (A7MGX5)
- Escherichia coli (strain K12): trmJ (P0AE01)
- Escherichia coli (strain UTI89 / UPEC): trmJ (Q1R8K0)
- Escherichia coli O157:H7: trmJ (Q8XA83)
- Escherichia coli O1:K1 / APEC: trmJ (A1AE69)
- Escherichia coli O6:H1 (strain CFT073 / ATCC 700928 / UPEC): trmJ (P0AE02)
- Escherichia coli O6:K15:H31 (strain 536 / UPEC): trmJ (Q0TEV3)
- Klebsiella pneumoniae subsp. pneumoniae (strain ATCC 700721 / MGH 78578): trmJ (A6TCF3)
- Pectobacterium atrosepticum (strain SCRI 1043 / ATCC BAA-672) (Erwinia carotovora subsp. atroseptica): trmJ (Q6D257)
- Photorhabdus laumondii subsp. laumondii (strain DSM 15139 / CIP 105565 / TT01) (Photorhabdus luminescens subsp. laumondii): trmJ (Q7N222)
- Pseudomonas aeruginosa (strain UCBPP-PA14): trmJ (A0A0H2ZF87)
- Salmonella choleraesuis (strain SC-B67): trmJ (Q57LG7)
- Salmonella paratyphi A (strain ATCC 9150 / SARB42): trmJ (Q5PNG3)
- Salmonella typhi: trmJ (P66975)
- Salmonella typhimurium (strain LT2 / SGSC1412 / ATCC 700720): trmJ (P66974)
- Shigella boydii serotype 4 (strain Sb227): trmJ (Q31XV8)
- Shigella dysenteriae serotype 1 (strain Sd197): trmJ (Q32D32)
- Shigella flexneri: trmJ (P0AE03)
- Shigella flexneri serotype 5b (strain 8401): trmJ (Q0T1Y7)
- Shigella sonnei (strain Ss046): trmJ (Q3YZ20)
- Sodalis glossinidius (strain morsitans): trmJ (Q2NS29)
- Yersinia enterocolitica serotype O:8 / biotype 1B (strain NCTC 13174 / 8081): trmJ (A1JKQ0)
- Yersinia pestis: trmJ (Q7CJN8)
- Yersinia pestis (strain Pestoides F): trmJ (A4TMV6)
- Yersinia pestis bv. Antiqua (strain Antiqua): trmJ (Q1C5G8)
- Yersinia pestis bv. Antiqua (strain Nepal516): trmJ (Q1CKB1)
- Yersinia pseudotuberculosis serotype I (strain IP32953): trmJ (Q667X9)

This is EC 2.1.1.200, tRNA (cytidine(32)/uridine(32)-2'-O)-methyltransferase.
Other names: TrMet(Xm32)
Class: Transferases (EC 2.-.-.-) > Transferring one-carbon groups (EC 2.1.-.-) > Methyltransferases (EC 2.1.1.-)
Comments:
- In Escherichia coli TrmJ is the only methyltransferase responsible for the formation of 2'-O-methylcytidine(32) in tRNA.
- No methylation of cytosine(34) in tRNA(Leu)(CAA).
- In vitro the enzyme 2'-O-methylates cytidine(34) of tRNA(Ser1) and uridine(32) of tRNA(Gln2).
